(24S)-hydroxycholesterol 3-sulfate (cpd37581) in ModelSEED biochemistry

formula C27H45O5S, charge -1; SMILES CC(C)[C@@H](O)CC[C@@H](C)[C@H]1CC[C@H]2[C@@H]3CC=C4C[C@@H](OS(=O)(=O)[O-])CC[C@]4(C)[C@H]3CC[C@]12C; InChIKey UZRYBCGKNZOEMQ-XWXSNNQWSA-M

Synonyms: (3beta,24S)-24-hydroxycholest-5-en-3-yl sulfate

ChEBI 136567

Formed in:
- 3-phosphoadenylylsulfate + Cerebrosterol <=> Adenosine 3-5-bisphosphate + H+ + (24S)-hydroxycholesterol 3-sulfate (rxn53305)
- O2 + Cholesterol sulfate + reduced [NADPH--hemoprotein reductase] <=> H2O + H+ + (24S)-hydroxycholesterol 3-sulfate + oxidized [NADPH--hemoprotein reductase] (rxn54560)